glycidyl methacrylate
Rattus norvegicus, Comparative Toxicogenomics Database, MeSH C007870

Effects on cell and tissue processes:
- glycidyl methacrylate results in increased cellular response to DNA damage stimulus, in Liver (PMID 26686995)
- glycidyl methacrylate results in increased cellular response to DNA damage stimulus, in Kidney (PMID 26686995)
- glycidyl methacrylate results in increased cellular response to DNA damage stimulus, in Bone Marrow (PMID 26686995)
